S-(4-hydroxy-3-methylbutan-2-yl)-L-cysteine + H2O = 2-methyl-3-sulfanylbutan-1-ol + pyruvate + NH4(+)
Rhea reaction RHEA:64748

Left side:
- S-(4-hydroxy-3-methylbutan-2-yl)-L-cysteine [S-(4-hydroxy-3-methylbutan-2-yl)-L-cysteine zwitterion]: CHEBI:156146; formula C8H17NO3S, charge 0; SMILES CC(CO)C(C)SC[C@H]([NH3+])C(=O)[O-]
- H2O [water]: CHEBI:15377; formula H2O, charge 0; SMILES O
Right side:
- 2-methyl-3-sulfanylbutan-1-ol: CHEBI:156147; formula C5H12OS, charge 0; SMILES CC(S)C(C)CO
- pyruvate: CHEBI:15361; formula C3H3O3, charge -1; SMILES CC(=O)C(=O)[O-]
- NH4(+) [ammonium]: CHEBI:28938; formula H4N, charge 1; SMILES [NH4+]
Reaction SMILES (left to right): CC(CO)C(C)SC[C@H]([NH3+])C(=O)[O-].[H]O[H]>>CC(S)C(C)CO.CC(=O)C(=O)[O-].[H][N+]([H])([H])[H]
Status: approved, chemically balanced.
Gene Ontology function: GO:0047804 cysteine-S-conjugate beta-lyase activity
Cross-references: MetaCyc RXN-19552
Comment: Multi-step reaction: RHEA:64772 + RHEA:40667 + RHEA:40671.
Specific form of: an S-substituted L-cysteine + H2O = a thiol + pyruvate + NH4(+) (RHEA:18121)

Enzymes curated in Swiss-Prot (1 proteins, 1 organisms):
- Corynebacterium striatum: metC, Cysteine-S-conjugate beta-lyase (Q64HC5; physiological direction left-to-right; experimental; PMID:17191898)

Literature: PMID:17191898
